MNXR99426: Synthesis of 13,14-Dimethyloctacosanedioic acid (C30:0)

Reaction: 13,14-Dimethyloctacosanedioic acid ACP (C30:0 ACP) + acyl carrier protein = palmitoyl-[acyl-carrier protein] + myristoyl-[acyl-carrier protein]
Not balanced or not checked.
Compounds:
- 13,14-Dimethyloctacosanedioic acid ACP (C30:0 ACP) (MNXM147687; biggM:dmosACP)
- acyl carrier protein (named as in the source reaction)
- palmitoyl-[acyl-carrier protein] (MNXM728536; chebi:5697), C16H31OS*, charge 0, SMILES [*]SC(=O)CCCCCCCCCCCCCCC
- myristoyl-[acyl-carrier protein] (MNXM728548; chebi:50651), C14H27OS*, charge 0, SMILES [*]SC(=O)CCCCCCCCCCCCC

The same reaction in each source database:
- BiGG FASC300 (Synthesis of 13,14-Dimethyloctacosanedioic acid (C30:0)): Acyl carrier protein + 13,14-Dimethyloctacosanedioic acid ACP (C30:0 ACP) = Myristoyl-ACP (n-C14:0ACP) + Palmitoyl-ACP (n-C16:0ACP)
